CYP4X1 (Homo sapiens): relations recorded in HumanCyc
These relations were computed from reaction records, so a cited paper may support only one of the underlying steps.

CYP4X1 catalyses a step that follows the step catalysed by ADH1B [PMID 12726989].
CYP4X1 catalyses a step that precedes the step catalysed by AKR1B1 [PMID 1537826].
CYP4X1 controls consumption of (-)-cotinine [PMID 2362266, 3557628, 8079500, 10409404, 13872096].
CYP4X1 controls production of 5'-Hydroxycotinine [PMID 10409404]; N'-Hydroxymethylnorcotinine [PMID 8079500, 10409404]; trans-3-hydroxycotinine [PMID 2362266, 3557628, 13872096].